Regulator: HSPA4 (heat shock protein family A (Hsp70) member 4)
Species: Homo sapiens
Database: CollecTRI2
Regulator class: candidate transcription cofactor
Content: signed links from curated resources and from text mining of abstracts (ExTRI2); counts in brackets are statements of an increase or a decrease

Activated targets (3):
- MYC (MYC proto-oncogene, bHLH transcription factor): ExTRI2; PMID 37978368
- CD86 (CD86 molecule): ExTRI2; PMID 18178852
- STAT3 (signal transducer and activator of transcription 3): ExTRI2; PMID 37978368
